# methylitaconate Delta2-Delta3-isomerase
KEGG reaction R03070

Equation
Methylitaconate <=> 2,3-Dimethylmaleate

Compounds
2,3-Dimethylmaleate (C00922, C6H8O4)
Methylitaconate (C02295, C6H8O4)

Substrate-product pairs
2,3-Dimethylmaleate / Methylitaconate (RC00844)

Pathways
Nicotinate and nicotinamide metabolism (map00760)
Microbial metabolism in diverse environments (map01120)

Enzymes
methylitaconate Delta-isomerase (EC 5.3.3.6)

Orthologs
methylitaconate Delta-isomerase (mii, K20451)

Cross-references
RHEA: 23483

References
Alhapel A et al. Molecular and functional analysis of nicotinate catabolism in Eubacterium barkeri. Proc Natl Acad Sci U S A 103:12341-6 (2006) PMID:16894175
